Caption: Simplified metabolic scheme and signal transduction pathway for the role of sulfur in regulating Cd accumulation and tolerance.
Paper: Sulfur Protects Pakchoi (Brassica chinensis L.) Seedlings against Cadmium Stress by Regulating Ascorbate-Glutathione Metabolism. Lili Lou, et al. Int J Mol Sci. 2017 Aug;18(8):1628. PMC5578019, F9
Pathway figure: Simplified metabolic scheme and signal transduction pathway for the role of sulfur in regulating Cd accumulation and tolerance
